Reaction: a 3-oxo-C78-alpha-mycolate-[pks13] (MNXM10088) + CO2 (MNXM13) + CoA (MNXM727276) + AMP (MNXM728294) = C52-alpha-meroacyl-adenylate (MNXM11195) + 2-carboxyhexacosanoyl-CoA (MNXM5459) + RH (MNXM730255)
Not balanced or not checked.

The same reaction in each source database:
- ModelSEED: RH + CPD1G-124 + 2-carboxyl-cerotoyl-CoA = CoA + CO2 + AMP + 3-oxo-C78-alpha-mycolate-pks13

Names: alpha-meroacyl-AMP transferase

Source identifiers: ModelSEED rxn46645
MetaNetX MNXR186987
